Abciximab Drug Action (PW126077)

Organism: Homo sapiens
Category: Drug Action

Summary
Abciximab or Abcixifiban is a platelet aggregation inhibitor drug sold under the name ReoPro (also called c7E3 Fab as it is a Fab fragment of the chimeric human-murine monoclonal antibody 7E3). It can decrease platelet aggregation for up to two days after administration, which is intravenous. Abciximab is an antigen binding fragment that targets glycoprotein IIb/IIIa receptors on the outer membrane of human platelets. It acts as an integrin (integrin alpha-IIb and integrin beta-3) receptor antagonist - thus, binding of abciximab to integrin receptor will block any large molecule to attach on the receptor, which will lead to block any associated signal transduction pathways: in this case, those involved in platelet aggregation are inhibited as fibrinogen and other adhesive molecules are blocked by abciximab. In the vein, abciximab causes a conformational change in the integrins on the surface of activated platelets. This prevents the binding of fibrinogen to these integrins, which in turn prevents the platelets from being held together by these fibrinogen fibres. The conformational change also prevents the binding of von Willebrand factor to the platelets, which also prevents aggregation and adhesion. It also binds to vitronectin (αvβ3) receptor found on platelets and vessel wall endothelial and smooth muscle cells. It also blocks the Mac-1 receptor on monocytes and neutrophils thus inhibiting monocyte adhesion. Altogether, abciximab increases bleeding time when administered. It has an initial plasma half-life of less than ten minutes and a second phase half-life of about half an hour, likely related to GPIIb/IIIa binding kinetics; however, it may occupy receptors for weeks due to its strong affinity. Abciximab is commonly used in the clinic during coronary artery procedures to prevent clotting during surgery.

Proteins
Integrin alpha-IIb (ITGA2B, P08514); Integrin beta-3 (ITGB3, P05106); Fibrinogen alpha chain (FGA, P02671); Fibrinogen beta chain (FGB, P02675); Fibrinogen gamma chain (FGG, P02679)

References
PMID 12749745, PMID 12165285, PMID 14618072, PMID 11588534, PMID 17054247, PMID 18520712, PMID 17160551